MNXR205899: reaction in the MetaNetX namespace

Reaction: (6Z,9Z,12Z-octadecatrienoyl)-cholesterol (MNXM1371348) + lysophosphatidylcholine (MNXM1564021) = Phosphatidylcholine (MNXM1564056) + cholesterol (MNXM726122)
Not balanced or not checked.
Compounds:
- (6Z,9Z,12Z-octadecatrienoyl)-cholesterol (MNXM1371348; chebi:88756), C45H74O2, charge 0, SMILES CCCCC/C=C\C/C=C\C/C=C\CCCCC(=O)O[C@H]1CC[C@@]2(C)C(=CC[C@H]3[C@@H]4CC[C@H]([C@H](C)CCCC(C)C)[C@@]4(C)CC[C@@H]32)C1
- lysophosphatidylcholine (MNXM1564021; vmhM:lpchol_hs), C9H20NO7P*, charge 1, SMILES [*]C(=O)OC[C@@H](O)COP(=O)(O)OCC[N+](C)(C)C
- Phosphatidylcholine (MNXM1564056; vmhM:pchol_hs), C10H18NO8P*2, charge 0, SMILES [*]C(=O)OCC(COP(=O)([O-])OCC[N+](C)(C)C)OC([*])=O
- cholesterol (MNXM726122; chebi:16113), C27H46O, charge 0, SMILES CC(C)CCC[C@@H](C)[C@H]1CC[C@H]2[C@@H]3CC=C4C[C@@H](O)CC[C@]4(C)[C@H]3CC[C@]12C

The same reaction in each source database:
- VMH LCAT23e: cholesterol + Phosphatidylcholine => lysophosphatidylcholine + 1-Gamma-Linolenoyl-Cholesterol, Cholesterol-Ester (18:3, Delta 6, 9, 12)
